Source: MetaCyc pathway diagram

Processes:
1. cytidine + H2O + H+ => ammonium + uridine
   catalysed by: Cdd; YLR245C; AT2G19570 (needs or is activated by Zn2+) (inhibited by uridine, o-phenanthroline, ammonium); cytidine deaminase; Cdd (needs or is activated by Zn2+) (inhibited by 5-fluoropyrimidin-2-one-ribonucleoside, pyrimidin-2-one-ribonucleoside)
2. H2O + uridine => D-ribofuranose + uracil
   catalysed by: RihB; YDR400W [nuclear lumen]; RihC; RihA; ribonucleoside hydrolase

The pathway described above is: pyrimidine ribonucleosides salvage II

Identifier: PWY-6556
